Organism: Chlamydia caviae (strain ATCC VR-813 / DSM 19441 / 03DC25 / GPIC) (Chlamydophila caviae)

Member: Phosphate acyltransferase, gene plsX (CCA_00807), UniProt Q821X8, EC 2.3.1.274
  a fatty acyl-[ACP] + phosphate = an acyl phosphate + holo-[ACP] [RHEA:42292]
  Location: Cytoplasm
  Evidence for the pathway: by sequence model

Pathway: phospholipid metabolism (lipid metabolism) in Chlamydia caviae (strain ATCC VR-813 / DSM 19441 / 03DC25 / GPIC) (Chlamydophila caviae).
